YBX3: pathway-derived functional interactions
Reactome functional interaction network. Organism: Homo sapiens.

- YBX3 is acted on by [expression control] STAT3.